Menaquinone biosynthesis in Staphylococcus aureus (strain NCTC 8325 / PS 47)

Class: Quinol/quinone metabolism

Member: 2-succinyl-5-enolpyruvyl-6-hydroxy-3-cyclohexene-1-carboxylate synthase, gene menD (SAOUHSC_00983), UniProt Q2FZL7, EC 2.2.1.9
  isochorismate + 2-oxoglutarate + H(+) = 5-enolpyruvoyl-6-hydroxy-2-succinyl-cyclohex-3-ene-1-carboxylate + CO2 [RHEA:25593]
  Cofactors: Mg(2+), Mn(2+), thiamine diphosphate
  Evidence for the pathway: by sequence model
Member: 2-succinylbenzoate--CoA ligase, gene menE (SAOUHSC_01916), UniProt Q2G2V3, EC 6.2.1.26
  2-succinylbenzoate + ATP + CoA = 2-succinylbenzoyl-CoA + AMP + diphosphate [RHEA:17009]
  Evidence for the pathway: by sequence model
